Candidate Homo sapiens genes, from OCR of the figure and alias matching: SMC3

Caption: The life cycle of the Flaviviridae. a Virus binding and endocytosis mediated by receptor. b Acid-catalyzed fusion and disassembly in the endosome. c Release of RNA genome into the cytoplasm. d Viral RNA translation and polyprotein processing. e RNA genome replication on intracellular membranes. f Progeny virus assembly and budding into endoplasmic reticulum(ER). g Virus transport and maturation through the cell secretory pathway. h Virus release at the cell surface
Paper: Clinical and molecular aspects of human pegiviruses in the interaction host and infectious agent. Mehdi Samadi, et al. Virol J. 2022;19:41. PMC8905790, F3
Pathway figure: Clinical and molecular aspects of human pegiviruses in the interaction host and infectious agent
